MNXR169674: reaction in the MetaNetX namespace

Reaction: hexadecanoyl-CoA + dopamine = N-hexadecanoyl-dopamine + H(+) + CoA
Mass and charge balanced.
Compounds:
- hexadecanoyl-CoA (MNXM1106160; chebi:57379), C37H62N7O17P3S, charge -4, SMILES CCCCCCCCCCCCCCCC(=O)SCCNC(=O)CCNC(=O)[C@H](O)C(C)(C)COP(=O)([O-])OP(=O)([O-])OC[C@H]1O[C@@H](N2C=NC3=C2N=CN=C3N)[C@H](O)[C@@H]1OP(=O)([O-])[O-]
- dopamine (MNXM205; chebi:59905), C8H12NO2, charge 1, SMILES [NH3+]CCC1=CC=C(O)C(O)=C1
- N-hexadecanoyl-dopamine (MNXM163475; chebi:134058), C24H41NO3, charge 0, SMILES CCCCCCCCCCCCCCCC(=O)NCCC1=CC=C(O)C(O)=C1
- H(+) (MNXM1; mnx:PROTON), H, charge 1, SMILES [H+]
- CoA (MNXM727276; chebi:57287), C21H32N7O16P3S, charge -4, SMILES CC(C)(COP(=O)([O-])OP(=O)([O-])OC[C@H]1O[C@@H](N2C=NC3=C2N=CN=C3N)[C@H](O)[C@@H]1OP(=O)([O-])[O-])[C@@H](O)C(=O)NCCC(=O)NCCS

The same reaction in each source database:
- Rhea 51376: dopamine + hexadecanoyl-CoA = N-hexadecanoyl-dopamine + CoA + H(+)
